Organism: Homo sapiens

Regulation collected from pathway and interaction resources:
1. CCL21 (C-C motif chemokine 21) acts on [this gene product] [Cellinker, HPRD, SPIKE; PMID 16045811, 11083865, 16713569]
2. FBLN1 (Fibulin-1) acts on [this gene product] [Cellinker, HPRD, SPIKE; PMID 16045811, 10400671, 16713569]
3. FBLN2 (Fibulin-2) acts on [this gene product] [Cellinker, HPRD, SPIKE; PMID 16045811, 11038354, 16713569]
4. SELL (L-selectin) acts on [this gene product] [Cellinker, HINT, InnateDB; PMID 16045811, 10221651, 10950950]
5. ADAMTS1 (A disintegrin and metalloproteinase with thrombospondin motifs 1) activates [this gene product] [HPRD, HPRD-phos, Wang; PMID 11278559, 12907688]
6. LPL (Lipoprotein lipase) acts on [this gene product] [Cellinker; PMID 16045811]
7. SELE (E-selectin) acts on [this gene product] [Cellinker; PMID 16045811]
8. TP53 (Cellular tumor antigen p53) activates [this gene product] [SPIKE, Wang; PMID 18431400]
9. VEGFA (Vascular endothelial growth factor A, long form) acts on [this gene product] [Cellinker; PMID 16045811]
10. Signalling regulators without a cited paper, each activates [this gene product]: ADAMTS4, CD14, CTNNB1, MAPK8, TCF7L2 [Wang]
11. CTNNB1 (Catenin beta-1) induces transcription of [this gene product] [TFactS; PMID 12095419, 15579438, 15668231]
12. AR (Androgen receptor) induces transcription of [this gene product] [ExTRI, GEREDB, HTRIdb; PMID 17728259, 20610535]
13. E2F4 (Transcription factor E2F4) regulates transcription of [this gene product] [HTRIdb; PMID 17531812]
14. EGR1 (Early growth response protein 1) induces transcription of [this gene product] [PAZAR, Pavlidis2021, DoRothEA confidence D; PMID 18556777]
15. FOSB+JUN complex induces transcription of [this gene product] [ExTRI, NTNU.Curated; PMID 19269971]
16. FOSB+JUNB complex induces transcription of [this gene product] [ExTRI, NTNU.Curated; PMID 19269971]
17. FOSB+JUND complex induces transcription of [this gene product] [ExTRI, NTNU.Curated; PMID 19269971]
18. FOSL1+JUN complex induces transcription of [this gene product] [ExTRI, NTNU.Curated; PMID 19269971]
19. FOSL1+JUNB complex induces transcription of [this gene product] [ExTRI, NTNU.Curated; PMID 19269971]
20. FOSL1+JUND complex induces transcription of [this gene product] [ExTRI, NTNU.Curated; PMID 19269971]
21. FOSL2+JUN complex induces transcription of [this gene product] [ExTRI, NTNU.Curated; PMID 19269971]
22. FOSL2+JUNB complex induces transcription of [this gene product] [ExTRI, NTNU.Curated; PMID 19269971]
23. FOSL2+JUND complex induces transcription of [this gene product] [ExTRI, NTNU.Curated; PMID 19269971]
24. FOS+JUN complex induces transcription of [this gene product] [ExTRI, NTNU.Curated; PMID 19269971]
25. FOS+JUNB complex induces transcription of [this gene product] [ExTRI, NTNU.Curated; PMID 19269971]
26. FOS+JUND complex induces transcription of [this gene product] [ExTRI, NTNU.Curated; PMID 19269971]
27. FOXQ1 (Forkhead box protein Q1) induces transcription of [this gene product] [ExTRI, NTNU.Curated; PMID 24005989]
28. JUN complex induces transcription of [this gene product] [ExTRI, NTNU.Curated; PMID 19269971]
29. JUN (Transcription factor Jun) induces transcription of [this gene product] [NTNU.Curated; PMID 19269971]
30. JUNB complex induces transcription of [this gene product] [ExTRI, NTNU.Curated; PMID 19269971]
31. JUNB+JUND complex induces transcription of [this gene product] [ExTRI, NTNU.Curated; PMID 19269971]
32. JUND complex induces transcription of [this gene product] [ExTRI, NTNU.Curated; PMID 19269971]
33. JUN+JUNB complex induces transcription of [this gene product] [ExTRI, NTNU.Curated; PMID 19269971]
34. JUN+JUND complex induces transcription of [this gene product] [ExTRI, NTNU.Curated; PMID 19269971]
35. PAX6 (Paired box protein Pax-6) represses transcription of [this gene product] [Pavlidis2021; PMID 19132093]
36. RUNX2 (Runt-related transcription factor 2) induces transcription of [this gene product] [NTNU.Curated; PMID 19259985]
37. TCF4 (Transcription factor 4) induces transcription of [this gene product] [TRRUST, DoRothEA confidence D; PMID 19269971]
38. TP53 (Cellular tumor antigen p53) induces transcription of [this gene product] [DoRothEA-A, DoRothEA-reviews, ExTRI, PAZAR, RegNetwork, SIGNOR, TFactS, TRED, TRRUST, DoRothEA confidence A; PMID 12438652]
39. hsa-miR-30a-5p targets the mRNA of [this gene product] [miRTarBase; PMID 37032373]
40. Cleavage at Glu1428 by ADAMTS1 [HPRD; PMID 11278559, 12907688]
41. Binding partners, no direction known: CCL2 [HPRD, InnateDB; PMID 11083865]; CCL20 [HPRD, InnateDB; PMID 11083865]; CCL5 [HPRD, InnateDB; PMID 11083865]; CCL8 [HPRD, InnateDB; PMID 11083865]; CXCL10 [HPRD, InnateDB; PMID 11083865]

Intercellular roles and location: adhesion, ecm, extracellular, intracellular, ligand, matrix adhesion, secreted

Target: VCAN
Identifier: P13611
Protein name: Versican core protein